# Feruloyl-diketide-CoA
KEGG compound C17741
Also called: Feruloylacetyl-CoA

## Properties
* Formula: C33H46N7O20P3S
* Exact mass: 985.1731
* Mol weight: 985.74

## Reactions
* Feruloyl-CoA + Malonyl-CoA <=> Feruloyl-diketide-CoA + CoA + CO2 (R08806, EC 2.3.1.218)
* Feruloyl-diketide-CoA + p-Coumaroyl-CoA + H2O <=> Demethoxycurcumin + 2 CoA + CO2 (R08809, EC 2.3.1.219)
* Feruloyl-diketide-CoA + Feruloyl-CoA + H2O <=> Curcumin + 2 CoA + CO2 (R08810, EC 2.3.1.217)

## Pathways
* Stilbenoid, diarylheptanoid and gingerol biosynthesis (map00945)
* Biosynthesis of secondary metabolites (map01110)

## Cross-references
* PubChem: 96024068
* ChEBI: 71236
